2-Bromoacetaldehyde (cpd10567) in ModelSEED biochemistry

formula C2H3BrO, charge 0, mass 123.0; SMILES O=CCBr; InChIKey NMPVEAUIHMEAQP-UHFFFAOYSA-N

KEGG C14870

Formed in:
- NADPH + O2 + 1,2-Dibromoethane => H2O + NADP + HBr + 2-Bromoacetaldehyde (rxn04915, EC 1.14.14.1)
Consumed in:
- GSH + 2-Bromoacetaldehyde <=> H+ + HBr + S-(Formylmethyl)glutathione (rxn04919, EC 2.5.1.18)